Lens Opacities
Organism: Homo sapiens
Source: DisGeNet, disease

Members (22):
AKR1B1, ALDH3A1, ATM, ATP2B1, COL2A1, CRYAA, CRYAB, CRYBB1, CRYGC, CRYGD, CRYGS, ERCC6, GALK1, GJA8, LIM2, MIP, NDRG2, PITX3, SLC33A1, SLC4A4, TDRD7, VIM